EC 2.3.1.11: thioethanolamine S-acetyltransferase (BRENDA)
Reaction: acetyl-CoA + 2-aminoethanethiol = CoA + S-(2-aminoethyl)thioacetate
Class: Transferases > Acyltransferases > Transferring groups other than aminoacyl groups
Synonyms: thioethanolamine acetyltransferase, thioltransacetylase B

Protein:
- Clostridium kluyveri [Brady 1954]
- pigeon; Columba sp. [Brady 1954]

Natural substrates and products:
- acetyl-CoA + thioethanolamine -> CoA + S-acetylthioethanolamine; Clostridium kluyveri, Columba sp. [Brady 1954]

Specific activity:
- 7.1 µmol/min/mg; Clostridium kluyveri, Columba sp. [Brady 1954]

Source tissue:
- liver; Columba sp. [Brady 1954]

References:
[Brady 1954] Brady, R.O.; Stadtman, E.R. Enzymatic thioltransacetylation (1954), J. Biol. Chem., 211, 621-629.